Picalm, phosphatidylinositol binding clathrin assembly protein (Mus musculus)

Lipid-related gene in the LIPID MAPS Proteome Database (LMP001727). Gene ID 233489. UniProt Q7M6Y3, Q570Z8, Q3TD51.

Synonyms: CALM; CLTH; PAP180; fit-1; fit1; mKIAA4114
Map Location: 7 E1 7 50.47 cM
Similarity: Contains ENTH (epsin N-terminal homology) domain.
GO function: 1-phosphatidylinositol binding (IEA)
GO process: clathrin coat assembly (IEA)
GO component: clathrin coat (IEA)
Domains: AP180 N-terminal homology (ANTH) domain; ENTH_VHS; Epsin-like_N; Phosphoinositide-binding clathrin adaptor, domain 2